Reaction: Phosphate + Deoxyinosine <-> Hypoxanthine + 2-Deoxy-D-ribose 1-phosphate (SABIO-RK)

Bos taurus: purine-nucleoside phosphorylase (EC 2.4.2.1). Source: The partial purification and characterization of purine nucleoside phosphorylase from mammalian mitochondria (PMID 7838140).
  - Deoxyinosine + Phosphate => 2-Deoxy-D-ribose 1-phosphate + Hypoxanthine; tissue liver; rate law Michaelis-Menten; pH 7.4; Km(Deoxyinosine) 4.2e-05 M
Escherichia coli: purine-nucleoside phosphorylase (EC 2.4.2.1).
  - Phosphate + Deoxyinosine => Hypoxanthine + 2-Deoxy-D-ribose 1-phosphate; rate law Michaelis-Menten; pH 7.1, 37 °C; concentration(Phosphate) 0.18 M, concentration(unknown compound) 5e-08 to 1.667e-07 katal l^-1, concentration(Deoxyinosine) 0 to 0.002 M, Vmax 0.01008 mol s^-1 g^-1, Km(Deoxyinosine) 0.00018 M
Homo sapiens: purine-nucleoside phosphorylase (EC 2.4.2.1), PNP (P00491). Source: Purine nucleoside phosphorylase from human erythrocytes. I. Purification and properties (PMID 5651328).
  - Phosphate + Deoxyinosine => 2-Deoxy-D-ribose 1-phosphate + Hypoxanthine; tissue erythrocyte; inhibited by Guanosine; rate law Competitive inhibition; pH 7.5, 22 °C; concentration(Guanosine) 0 to 5e-06 M, concentration(Deoxyinosine) 2.5e-05 to 0.0001 M, Ki(Guanosine) 3.7e-06 M
  - Phosphate + Deoxyinosine => 2-Deoxy-D-ribose 1-phosphate + Hypoxanthine; tissue erythrocyte; inhibited by Deoxyguanosine; rate law Competitive inhibition; pH 7.5, 22 °C; concentration(Deoxyinosine) 2.5e-05 to 0.0002 M, concentration(Deoxyguanosine) 0 to 5e-06 M, Ki(Deoxyguanosine) 3.8e-06 M
Salmonella typhimurium: purine-nucleoside phosphorylase (EC 2.4.2.1).
  - Deoxyinosine + Phosphate => 2-Deoxy-D-ribose 1-phosphate + Hypoxanthine; rate law Michaelis-Menten; pH 7.1, 37 °C; concentration(unknown compound) 5e-08 to 1.667e-07 katal l^-1, Vmax 0.0122 mol s^-1 g^-1, concentration(Deoxyinosine) 0 to 0.002 M, concentration(Phosphate) 0.18 M, Km(Deoxyinosine) 0.00017 M